Functional roles, each with the reactions it catalyses.

D-alanine--poly(phosphoribitol) ligase subunit 1 (EC 6.1.1.13)
  rxn10191: 45 ATP + 45 D-Alanine + Prenol-45n teichoic acid <=> 45 PPi + 45 AMP + 45 H+ + Prenol-45n teichoic acid-alanine substituted
D-alanine--poly(phosphoribitol) ligase subunit 2 (EC 6.1.1.13)
  rxn10191: 45 ATP + 45 D-Alanine + Prenol-45n teichoic acid <=> 45 PPi + 45 AMP + 45 H+ + Prenol-45n teichoic acid-alanine substituted

The SEED subsystem above is Streptococcus pyogenes Virulome.
Class: Virulence